Automatic matches of the figure's words to Homo sapiens gene names (unchecked): NLGN3, ADAM10, LYN, BDNF

Caption: Effect of neuronal paracrine activity on glioblastomaThe figure primarily illustrates the key pathways through which neurons act on glioblastoma cells via paracrine signaling:① NLGN3 Signaling Axis: Neuron-derived NLGN3 activates pro-tumor pathways in glioblastoma cells, including MAPK-ERK, PI3K-mTOR, and LYN. The LYN pathway upregulates ADAM10 expression, which cleaves NLGN3 to form a positive feedback loop. This process can be inhibited by the ADAM10 inhibitor GI 254023X. ② BDNF/TrkB Signaling Axis: Neuron-secreted BDNF exerts dual effects by binding to the TrkB receptor—promoting AMPA receptor membrane localization to enhance tumor proliferation while synergistically activating downstream pathways of NLGN3 (PI3K-mTOR/MAPK-ERK). The BDNF inhibitor AG1601 intervenes in this pathway by inducing apoptosis and suppressing proliferation
Paper: Advances in neuroscientific mechanisms and therapies for glioblastoma. Ke Li, et al. iScience. 2025 Sep 19;28(9). PMC12414838, F2
Pathway figure: Advances in neuroscientific mechanisms and therapies for glioblastoma
